Organism: Homo sapiens

Regulation collected from pathway and interaction resources:
PPARA (Peroxisome proliferator-activated receptor alpha) induces transcription of [this gene product] [ExTRI, NTNU.Curated; PMID 24631504]
TP53 (Cellular tumor antigen p53) induces transcription of [this gene product] [ExTRI, TransmiR; PMID 19202062, 21349819, 20351064, 22936352, 27626692]
HIF1A (Hypoxia-inducible factor 1-alpha) induces transcription of [this gene product] [TransmiR; PMID 25129238, 26196183, 26311719]
RREB1 (Ras-responsive element-binding protein 1) represses transcription of [this gene product] [TransmiR; PMID 21159816, 22751122, 22936352]
CEBPB (CCAAT/enhancer-binding protein beta) induces transcription of [this gene product] [ExTRI, TransmiR; PMID 22495929, 27626488]
MRTFA (Myocardin-related transcription factor A) induces transcription of [this gene product] [TransmiR; PMID 19720868, 21673106]
MYOCD (Myocardin) induces transcription of [this gene product] [TransmiR; PMID 19720868, 21673106]
PPARG (Peroxisome proliferator-activated receptor gamma) induces transcription of [this gene product] [ExTRI, NTNU.Curated, TransmiR; PMID 24631504, 25704091]
SMAD3 (SMAD family member 3) induces transcription of [this gene product] [TransmiR; PMID 21712382, 26311719]
ZEB2 (Zinc finger E-box-binding homeobox 2) represses transcription of [this gene product] [TransmiR; PMID 22908280, 25296715]
AR (Androgen receptor) represses transcription of [this gene product] [TransmiR; PMID 26304926]
BMP4 (Bone morphogenetic protein 4) induces transcription of [this gene product] [TransmiR; PMID 21673106]
DDX6 (Probable ATP-dependent RNA helicase DDX6) represses transcription of [this gene product] [TransmiR; PMID 23932921]
ESR1 (Estrogen receptor) induces transcription of [this gene product] [TransmiR; PMID 26311719]
FOXO1 (Forkhead box protein O1) regulates transcription of [this gene product] [TransmiR; PMID 22936352]
IFNB1 (Interferon beta) induces transcription of [this gene product] [TransmiR; PMID 20382746]
IFNG (Interferon gamma) induces transcription of [this gene product] [TransmiR; PMID 20382746]
JAG1 (Protein jagged-1) induces transcription of [this gene product] [TransmiR; PMID 21685392]
KLF2 (Krueppel-like factor 2) induces transcription of [this gene product] [TransmiR; PMID 22327366]
KLF4 (Krueppel-like factor 4) represses transcription of [this gene product] [TransmiR; PMID 21673106]
NKX2-5 (Homeobox protein Nkx-2.5) induces transcription of [this gene product] [TransmiR; PMID 21505201]
NR1H2 (Oxysterols receptor LXR-beta) induces transcription of [this gene product] [TransmiR; PMID 26311719]
POU5F1 (POU domain, class 5, transcription factor 1) represses transcription of [this gene product] [ExTRI, NTNU.Curated, TransmiR; PMID 19409607]
RARA (Retinoic acid receptor alpha) induces transcription of [this gene product] [TransmiR; PMID 26311719]
RELA (Transcription factor p65) induces transcription of [this gene product] [ExTRI, TransmiR; PMID 24548410]
RXRA (Retinoic acid receptor RXR-alpha) induces transcription of [this gene product] [TransmiR; PMID 26311719]
SMAD4 (SMAD family member 4) induces transcription of [this gene product] [TransmiR; PMID 21712382]
SNAI2 (Zinc finger protein SNAI2) represses transcription of [this gene product] [TransmiR; PMID 25249558]
SRC (Proto-oncogene tyrosine-protein kinase Src) regulates transcription of [this gene product] [TransmiR; PMID 20351064]
SRF (Serum response factor) induces transcription of [this gene product] [TransmiR; PMID 19720868]
TGFB1 (Transforming growth factor beta-1 proprotein) induces transcription of [this gene product] [TransmiR; PMID 26165705]
TP73 (Tumor protein p73) represses transcription of [this gene product] [TransmiR; PMID 22093444]
VDR (Vitamin D3 receptor) induces transcription of [this gene product] [TransmiR; PMID 25762621]
ZEB1 (Zinc finger E-box-binding homeobox 1) represses transcription of [this gene product] [TransmiR; PMID 22908280]

Target: hsa-miR-145
Identifier: MIMAT0000437